Regulator: PC
Type: protein
Organism: Homo sapiens
Identifier: P11498
Protein name: Pyruvate carboxylase, mitochondrial

Targets:
1. PC up-regulates the quantity of oxaloacetate(2-) (small molecule) by chemical modification. PMID 24363178
2. PC down-regulates the quantity of pyruvate (small molecule) by chemical modification. PMID 24363178